# ethanol:cytochrome c oxidoreductase
KEGG reaction R05198

Equation
Ethanol + 2 Ferricytochrome c <=> 2 Ferrocytochrome c + Acetaldehyde + 2 H+

Compounds
* H+ (C00080, H)
* Acetaldehyde (C00084, C2H4O)
* Ferricytochrome c (C00125, C42H44FeN8O8S2R4)
* Ferrocytochrome c (C00126, C42H44FeN8O8S2R4)
* Ethanol (C00469, C2H6O)

Substrate-product pairs
* Ferricytochrome c / Ferrocytochrome c (RC00016)
* Acetaldehyde / Ethanol (RC00088)

Pathways
* Glycolysis / Gluconeogenesis (map00010)
* Pyruvate metabolism (map00620)
* Metabolic pathways (map01100)
* Biosynthesis of secondary metabolites (map01110)
* Microbial metabolism in diverse environments (map01120)

Enzymes
* 1.1.99.9 pyridoxine 5-dehydrogenase (EC 1.1.2.8)

Orthologs
* alcohol dehydrogenase (cytochrome c) (exaA, K00114)

Cross-references
* RHEA: 62203
